# Prenylamine lactate (JAN)
KEGG drug D02167
Also called: Segontin (TN)

[Properties]
  Formula: C24H27N. C3H6O3
  Exact mass: 419.2460
  Mol weight: 419.55

[Efficacy]
  Vasodilator (coronary)

[Classification]
  Anatomical Therapeutic Chemical (ATC) classification > C CARDIOVASCULAR SYSTEM > C01 CARDIAC THERAPY > C01D VASODILATORS USED IN CARDIAC DISEASES > C01DX Other vasodilators used in cardiac diseases > C01DX02 Prenylamine

[Comment]
  ATC code: C01DX02
  Chemical structure group: DG00232

[Cross-references]
  CAS: 69-43-2
  PubChem: 7849228
  LigandBox: D02167
  J-GLOBAL: J252.878I
